A drug

## Properties
Source: Polygonatum falcatum, Polygonatum sibiricum, Polygonatum kingianum, Polygonatum cyrtonema, Polygonatum
Component: Starch, Sibiricoside A, Sibiricoside B, Cimigenol, Chikusetsusaponin III, (Nicotinate | L-Aspartic acid), (Alkaloid | Carbohydrate | Saponin), Falcatan, Polygonaquinone

## Efficacy
Analeptic

This drug is Polygonatum rhizome (JP19).
KEGG drug D06810

## Classification
Risk category of Japanese OTC drugs > Third-class OTC drugs > Crude drugs > Polygonatum rhizome
Crude drugs > Monocot plants > Ruscaceae (lily-of-the-valley family)
Drugs listed in the Japanese Pharmacopoeia > Crude drugs

## Comment
Ruscaceae (lily-of-the-valley family) Polygonatum Rhizome
Major component: Sibiricoside

## Cross-references
PubChem: 47208461
